SRC
Mus musculus, iPTMnet

Note: the organism is that of the substrates

Substrates (phosphorylation sites) (9):
- Adam12 (ADAM metallopeptidase domain 12): Y901 (UniProt); PMID 11127814
- Cav2 (caveolin 2): Y19 (UniProt); PMID 12091389
- Ceacam1 (CEA cell adhesion molecule 1): Y488 (UniProt); Y515 (UniProt); PMID 21081647
- Cttn (cortactin): Y482 (UniProt); Y485 (UniProt); PMID 22252131
- Ddr2 (discoidin domain receptor family, member 2): Y471 (UniProt); PMID 11884411
- Efs (embryonal Fyn-associated substrate): Y253 (UniProt); PMID 8647432
- Prkcd (protein kinase C, delta): Y311 (UniProt); PMID 17947660
- Ptk2 (PTK2 protein tyrosine kinase 2): Y576 (UniProt); Y577 (UniProt); Y925 (UniProt); PMID 10373530, 11420674
- Ptk2b (PTK2 protein tyrosine kinase 2 beta): Y580 (UniProt); PMID 11420674
